sulfur volatiles biosynthesis

Organism: Arabidopsis thaliana
Source: AraCyc 15.0

Identifier: PWY-6736
Synonyms: biosynthesis of sulphur volatiles
Pathway class: Metabolic Clusters; Sulfur Compound Metabolism
Linked pathways: thiocyanate -> glucosinolate activation
Evidence: experimental
References: PMID 12369626

Summary:
Glucosinolates are substituted β-thioglucoside N-hydroxysulfates, formed by certain plants from any one of eight amino acids, namely, alanine, valine, leucine, isoleucine, phenylalanine, methionine, tyrosine and tryptophan. Over 115 naturally occurring glucosinolates have been identified [PMID 18458837]. Much of the diversity amongst glucosinolates arises from the addition of different sized alkyl groups to the side chain of the amino acids, principally valine, phenylalanine and methionine. 

Glucosinolates are found prominently in the order Brassicaceae, which includes cabbage, mustard, oilseed rape, broccoli, and the model plant Arabidopsis, and are responsible for the typical sharp taste and odor of these plants.

The glucosinolates are hydrolyzed by the plant to compounds that are toxic to herbivores, and play an important role in plant defense. The hydrolysis of is catalyzed by myrosinases (b-thioglucoside glucohydrolase, EC 3.2.1.147 ), enzymes that are physically segregated from glucosinolates within the intact plant in specialized ''myrosin'' cells, and are brought into contact by tissue damage.

The products of the myrosinase reaction are unstable aglycons, thiohydroximate-O-sulfates, that decompose to different types of products, depending on the chemical nature of the side chain of the parent glucosinolate and the conditions of hydrolysis. Products include nitriles, isothiocyanates, thiocyanates, oxazolidine-2-thiones, and epithionitriles.

Glucosinolates with an aliphatic side chain are generally hydrolyzed to yield isothiocyanates at a neutral pH. However, acidic pH or the presence of Fe2+ ions favors the production of nitriles.

In some plants, additional proteins are involved in glucosinolate hydrolysis. For example, it has been shown that the presence of an epithiospecifier protein (ESP) results in conversion of thiohydroximate-O-sulfates to bioactive nitriles or epithionitriles [PMID 11752388]. If the parent glucosinolate possessed a terminal alkene group, epithionitriles are formed (by transfer of the sulfur atom from the basic glucosinolate backbone to the terminal alkene residue of the side chain), whereas other glucosinolates are converted to simple nitriles. The protein appears to have no catalytic activity in the absence of myrosinase [PMID 4130022, 11752388, 15845404]. In the absence of ESP, as in some Capparales species, isothiocynates are the only breakdown products [PMID 11752388].

 About this pathway : The hydrolysis products of glucosinolates are methylated to volatile sulfur compounds by five distinct isoforms of thiol methyltransferases (TMT) in Brassica oleracea. The produced sulfur volatiles play a role in anti-insect and anti-pathogen activities. The expression pattern of TMT's in cabbage correlated with the glucosinolate accumulation. These TMT's possess the methyltransferase signature in their sequence but had distinct functions from them [PMID 12369626].

Reactions in order:
1. S-adenosyl-L-methionine + a thiol => S-adenosyl-L-homocysteine + a methyl thioether + H+ (EC 2.1.1.9; THIOL-S-METHYLTRANSFERASE-RXN)
   enzyme: thiol S-methyltransferase, encoded by AT2G43910.1; evidence: computational
   enzyme: thiol S-methyltransferase, gene not recorded; evidence: experimental, PMID 18522943
2. S-adenosyl-L-methionine + thiocyanate => methyl thiocyanate + S-adenosyl-L-homocysteine (EC 2.1.1; RXN-12189)
   no enzyme is linked to this step in the database

Genes (1): HOL1
